vanucizumab
Type: antibody

Targets:
1. angiopoietin-2 (antibody, binding, selective; pKd 9.6; human)
2. VEGFA (antibody, binding, selective; pKd 10.0; human)